Reaction catalysed:
- ATP + H2O + a kinesin associated with a microtubule at position (n) = ADP + phosphate + a kinesin associated with a microtubule at position (n-1, toward the minus end)

Swiss-Prot proteins (2 in 2 organisms):
- Saccharomyces cerevisiae (strain ATCC 204508 / S288c) (Baker's yeast): KAR3 (P17119)
- Schizosaccharomyces pombe (strain 972 / ATCC 24843) (Fission yeast): klp2 (Q9US03)

This is EC 5.6.1.4, minus-end-directed kinesin ATPase.
Other names: non-claret disjunctional
Class: Isomerases (EC 5.-.-.-) > Isomerases altering macromolecular conformation (EC 5.6.-.-) > Enzymes altering polypeptide conformation or assembly (EC 5.6.1.-)
Comments:
- Kinesins are a family of motor proteins that move unidirectionally along microtubules as they hydrolyze ATP and are involved in organelle movement.
- This enzyme is similar to EC 5.6.1.3 but the organization of the different domains differs, resulting in movement in the opposite direction along the microtubules.
- Formerly EC 3.6.4.5.
